Pathway figure: MetaCore-generated pathway differentially expressed genes involved in antigen presentation by major histocompatibility complex (MHC) class I: cross-presentation
Paper: Molecular Pathway Analysis Indicates a Distinct Metabolic Phenotype in Women With Right-Sided Colon Cancer. Yazhi Sun, et al. Transl Oncol. 2020 Jan;13(1):42-56. PMC6883319, F8
Candidate Homo sapiens genes, from OCR of the figure and alias matching: HYOU1, CLEC12A, MSR1, LY75, CD40, CD209, OLR1, VCP, CLEC9A, VAMP8, RAB27A, RAC2, IRAK4, TLR3, SEC22B, TLR4, CD74, TLR2, MYD88, TLR7, TLR9, RAB38, RAB3C, RAB11A, EHD1, ARF6, RAB4A, RAB32, RAB33A, RAB10, RAB34, RAB35

Caption: MetaCore-generated pathway differentially expressed genes involved in antigen presentation by major histocompatibility complex (MHC) class I: cross-presentation. Experimental data from all three GSE data sets are linked to and visualized on the maps as thermometer-like figures. Upward thermometers have red color and indicate upregulated signals and downward (blue) ones indicate downregulated expression levels of the genes. Annotations are listed in supplemental materials.
